Methylglyoxal degradation in Aliivibrio salmonicida (strain LFI1238) (Vibrio salmonicida (strain LFI1238))

Class: Secondary metabolite metabolism

Sub-pathway: (R)-lactate from methylglyoxal
Step 2 of 2: Hydroxyacylglutathione hydrolase, gene gloB (VSAL_I2401), UniProt B6EJV4, EC 3.1.2.6
  an S-(2-hydroxyacyl)glutathione + H2O = a 2-hydroxy carboxylate + glutathione + H(+) [RHEA:21864]
  Cofactors: Zn(2+)
  Evidence for the pathway: by sequence model
